transcriptional regulator RhlR (rhlR, PA3477)

Organism: Pseudomonas aeruginosa PAO1
Location: Cytoplasmic
General function: regulation of transcription, DNA-templated, response to stimulus, positive regulation of lipid biosynthetic process, positive regulation of proteolysis, positive regulation of secondary metabolite biosynthetic process
Specific function: DNA binding, sequence-specific DNA binding transcription factor activity